# Pre-mRNA-splicing factor ATP-dependent RNA helicase PRP16 (gene DHX38, UniProt Q92620, HMDBP11901, locus 16q22); also called ATP-dependent RNA helicase DHX38, DEAH box protein 38

Organism: Homo sapiens
EC: 3.6.4.13
Specific function: Probable ATP-binding RNA helicase involved in pre-mRNA splicing.

## Pathways
Spliceosome (map03040)

## Associated metabolites
Adenosine triphosphate; Water; ADP; Phosphate

## Gene Ontology
Biological process: mRNA 3'-end processing; termination of RNA polymerase II transcription; mRNA splicing, via spliceosome; mRNA export from nucleus
Cellular component: catalytic step 2 spliceosome; nucleoplasm
Molecular function: ATP-dependent helicase activity; ATP binding; nucleic acid binding